Equation: a 4-hydroxy-3-(all-trans-polyprenyl)benzoate + 2 reduced [2Fe-2S]-[ferredoxin] + O2 + 2 H(+) = a 3,4-dihydroxy-5-(all-trans-polyprenyl)benzoate + 2 oxidized [2Fe-2S]-[ferredoxin] + H2O
Left side:
- a 4-hydroxy-3-(all-trans-polyprenyl)benzoate: POLYMER:9514; formula C7H5O3(C5H8)n, charge (-1)(0)n; polymer of CHEBI:78396
- O2 [dioxygen]: CHEBI:15379; formula O2, charge 0; SMILES O=O
- 2 x reduced [2Fe-2S]-[ferredoxin]: GENERIC:10001; reactive part [2Fe-2S](1+) (CHEBI:33738)
- 2 x H(+) [hydron]: CHEBI:15378; formula H, charge 1; SMILES [H+]
Right side:
- a 3,4-dihydroxy-5-(all-trans-polyprenyl)benzoate: POLYMER:10930; formula C7H5O4(C5H8)n, charge (-1)(0)n; polymer of CHEBI:64694
- H2O [water]: CHEBI:15377; formula H2O, charge 0; SMILES O
- 2 x oxidized [2Fe-2S]-[ferredoxin]: GENERIC:10000; reactive part [2Fe-2S](2+) (CHEBI:33737)
Status: approved, chemically balanced.
General form of 5 reaction(s):
- 4-hydroxy-3-(all-trans-hexaprenyl)benzoate + 2 reduced [2Fe-2S]-[ferredoxin] + O2 + 2 H(+) = 3,4-dihydroxy-5-(all-trans-hexaprenyl)benzoate + 2 oxidized [2Fe-2S]-[ferredoxin] + H2O (RHEA:20361)
- 4-hydroxy-3-(all-trans-heptaprenyl)benzoate + 2 reduced [2Fe-2S]-[ferredoxin] + O2 + 2 H(+) = 3,4-dihydroxy-5-(all-trans-heptaprenyl)benzoate + 2 oxidized [2Fe-2S]-[ferredoxin] + H2O (RHEA:81247)
- 4-hydroxy-3-(all-trans-octaprenyl)benzoate + 2 reduced [2Fe-2S]-[ferredoxin] + O2 + 2 H(+) = 3,4-dihydroxy-5-(all-trans-octaprenyl)benzoate + 2 oxidized [2Fe-2S]-[ferredoxin] + H2O (RHEA:81251)
- 4-hydroxy-3-(all-trans-nonaprenyl)benzoate + 2 reduced [2Fe-2S]-[ferredoxin] + O2 + 2 H(+) = 3,4-dihydroxy-5-(all-trans-nonaprenyl)benzoate + 2 oxidized [2Fe-2S]-[ferredoxin] + H2O (RHEA:81255)
- 4-hydroxy-3-(all-trans-decaprenyl)benzoate + 2 reduced [2Fe-2S]-[ferredoxin] + O2 + 2 H(+) = 3,4-dihydroxy-5-(all-trans-decaprenyl)benzoate + 2 oxidized [2Fe-2S]-[ferredoxin] + H2O (RHEA:81259)

Enzymes curated in Swiss-Prot (5 proteins, 5 organisms):
- Caenorhabditis elegans: coq-6 (O01884; by sequence model)
- Danio rerio (Zebrafish) (Brachydanio rerio): coq6 (F1RAX8; by sequence model)
- Dictyostelium discoideum (Social amoeba): coq6 (Q54EN1; by sequence model)
- Drosophila melanogaster (Fruit fly): Coq6 (Q9VMQ5; by sequence model)
- Xenopus tropicalis (Western clawed frog) (Silurana tropicalis): coq6 (Q6DF46; by sequence model)

Literature: PMID:38425362

Enzyme classification: EC 1.14.15.45, 4-hydroxy-3-polyprenylbenzoate 5-hydroxylase
Gene Ontology function: GO:0106364 4-hydroxy-3-all-trans-polyprenylbenzoate oxygenase activity
Cross-references: MetaCyc RXN-21500; KEGG R08770
Rhea entry RHEA:81195.
